Organism: Homo sapiens

Regulation collected from pathway and interaction resources:
1. AR (Androgen receptor) regulates transcription of [this gene product] [HTRIdb; PMID 20610535]
2. FOXP3 (Forkhead box protein P3) regulates transcription of [this gene product] [HTRIdb; PMID 20554955]
3. Binding partners, no direction known: GABARAP [SPIKE; PMID 20562859]; GABARAPL1 [HINT, SPIKE; PMID 20562859, 22354992]; GABARAPL2 [SPIKE; PMID 20562859]

Intercellular roles and location: intracellular, transmembrane

Target: TBC1D2B
Identifier: Q9UPU7
Protein name: TBC1 domain family member 2B